Transport (pathway) (part 3 of 3)

ModelSEED model template for fungi. Each reaction is followed by the functional roles that bring it into a model.

H+ [outside] + N-Acetyl-D-glucosamine [outside] <=> H+ [inside] + N-Acetyl-D-glucosamine [inside] (rxn12630; gapfilling)
Acyl-CoA [outside] <=> Acyl-CoA [inside] (rxn12632; gapfilling)
dATP [outside] <=> dATP [inside] (rxn12647; gapfilling)
dGTP [outside] <=> dGTP [inside] (rxn12648; gapfilling)
GTP [outside] <=> GTP [inside] (rxn12663; gapfilling)
Menaquinone 7 [outside] <=> Menaquinone 7 [inside] (rxn12664; gapfilling)
NADH [inside] + 3 H+ [inside] + Menaquinone 7 [inside] <=> NAD [inside] + 2 H+ [outside] + mql7 [inside] (rxn12665; gapfilling)
Pyridoxal [outside] <=> Pyridoxal [inside] (rxn12666; gapfilling)
H2CO3 [outside] + Na+ [outside] <=> H2CO3 [inside] + Na+ [inside] (rxn12800; gapfilling)
Sulfate [outside] + 2 Na+ [outside] <=> Sulfate [inside] + 2 Na+ [inside] (rxn12811; gapfilling)
Lanosterol [outside] <=> Lanosterol [inside] (rxn12860; gapfilling)
4,4-dimethylzymosterol [outside] <=> 4,4-dimethylzymosterol [inside] (rxn12861; gapfilling)
Fecosterol [outside] <=> Fecosterol [inside] (rxn12862; gapfilling)
Episterol [outside] <=> Episterol [inside] (rxn12863; gapfilling)
5,7,22,24(28)-Ergostatetraenol [outside] <=> 5,7,22,24(28)-Ergostatetraenol [inside] (rxn12865; gapfilling)
D-Fructose [outside] <=> D-Fructose [inside] (rxn12996; gapfilling)
D-Mannose [outside] <=> D-Mannose [inside] (rxn12997; gapfilling)
H+ [outside] + Oligopeptide [outside] <=> H+ [inside] + Oligopeptide [inside] (rxn13074; gapfilling)
Pyridoxol [outside] <=> Pyridoxol [inside] (rxn13097; gapfilling)
Sorbose [outside] <=> Sorbose [inside] (rxn13125; gapfilling)
H+ [outside] + beta-D-Fucose [outside] <=> H+ [inside] + beta-D-Fucose [inside] (rxn13126; gapfilling)
H+ [outside] + D-Gulitol [outside] <=> H+ [inside] + D-Gulitol [inside] (rxn13127; gapfilling)
H+ [outside] + Glucosamine [outside] <=> H+ [inside] + Glucosamine [inside] (rxn13128; gapfilling)
H+ [outside] + D-Rhamnose [outside] <=> H+ [inside] + D-Rhamnose [inside] (rxn13129; gapfilling)
Decanoate [outside] <=> Decanoate [inside] (rxn13159; gapfilling)
ddca [outside] <=> ddca [inside] (rxn13160; gapfilling)
2-methylbutyl acetate [inside] <=> 2-methylbutyl acetate [outside] (rxn13188; gapfilling)
2-Methylbutanal [inside] <=> 2-Methylbutanal [outside] (rxn13189; gapfilling)
2-methyl-1-butanol [inside] <=> 2-methyl-1-butanol [outside] (rxn13191; gapfilling)
2-methylpropanal [inside] <=> 2-methylpropanal [outside] (rxn13193; gapfilling)
2-phenylethanol [outside] <=> 2-phenylethanol [inside] (rxn13196; gapfilling)
2-Isopropylmalate [inside] <=> 2-Isopropylmalate [outside] (rxn13198; gapfilling)
3-Methylbutanal [inside] <=> 3-Methylbutanal [outside] (rxn13201; gapfilling)
ABEE [inside] <=> ABEE [outside] (rxn13206; gapfilling)
Acetic ester [inside] <=> Acetic ester [outside] (rxn13214; gapfilling)
Glycerophosphocholine [outside] <=> Glycerophosphocholine [inside] (rxn13291; gapfilling)
sn-glycero-3-Phospho-1-inositol [outside] <=> sn-glycero-3-Phospho-1-inositol [inside] (rxn13292; gapfilling)
Glyoxalate [inside] <=> Glyoxalate [outside] (rxn13305; gapfilling)
Isoamyl acetate [inside] <=> Isoamyl acetate [outside] (rxn13315; gapfilling)
Isoamyl alcohol [inside] <=> Isoamyl alcohol [outside] (rxn13316; gapfilling)
isobutyl acetate [inside] <=> isobutyl acetate [outside] (rxn13318; gapfilling)
Isobutyl alcohol [inside] <=> Isobutyl alcohol [outside] (rxn13319; gapfilling)
Tryptophol [inside] <=> Tryptophol [outside] (rxn13324; gapfilling)
N,N-bisformyl-dityrosine [inside] <=> N,N-bisformyl-dityrosine [outside] (rxn13362; gapfilling)
Oxaloacetate [inside] <=> Oxaloacetate [outside] (rxn13365; gapfilling)
octadecadienoate (n-C18:2) [outside] <=> octadecadienoate (n-C18:2) [inside] (rxn13366; gapfilling)
alpha-Tolualdehyde [inside] <=> alpha-Tolualdehyde [outside] (rxn13373; gapfilling)
Phenethyl acetate [inside] <=> Phenethyl acetate [outside] (rxn13377; gapfilling)
H+ [inside] + Putrescine [outside] <=> H+ [outside] + Putrescine [inside] (rxn13392; gapfilling)
Putrescine [inside] <=> Putrescine [outside] (rxn13393; gapfilling)
Spermidine [inside] <=> Spermidine [outside] (rxn13397; gapfilling)
H+ [inside] + Spermine [outside] <=> H+ [outside] + Spermine [inside] (rxn13398; gapfilling)
Taurine [inside] <=> Taurine [outside] (rxn13402; gapfilling)
H+ [outside] + heptadecanoate (C17:0) [outside] <=> H+ [inside] + heptadecanoate (C17:0) [inside] (rxn13478; gapfilling)
D-Alanine [outside] + Na+ [outside] <=> D-Alanine [inside] + Na+ [inside] (rxn13660; gapfilling)
H+ [outside] + Co2+ [inside] <=> H+ [inside] + Co2+ [outside] (rxn13681; gapfilling)
H+ [outside] + chromate [outside] <=> H+ [inside] + chromate [inside] (rxn13686; gapfilling)
H2O2 [inside] + 2 Cytochrome c2+ [outside] <=> 2 H2O [inside] + 2 Cytochrome c3+ [outside] (rxn13687; gapfilling)
0.5 O2 [inside] + 2 H+ [inside] + 2 Cytochrome c2+ [inside] <=> H2O [inside] + 2 H+ [outside] + 2 Cytochrome c3+ [inside] (rxn13688; gapfilling)
4 H+ [inside] + 2 Cytochrome c3+ [inside] + Ubiquinol-8 [inside] <=> 4 H+ [outside] + 2 Cytochrome c2+ [inside] + Ubiquinone-8 [inside] (rxn13689; gapfilling)
DMSO [inside] + mql7 [outside] <=> H2O [inside] + Methyl sulfide [inside] + Menaquinone 7 [outside] (rxn13692; gapfilling)
DMSO [inside] + methymenaquinol 7 [outside] <=> H2O [inside] + Methyl sulfide [inside] + methylmenaquinone 7 [outside] (rxn13693; gapfilling)
Formate [inside] + 2 H+ [outside] + methylmenaquinone 7 [outside] <=> CO2 [inside] + H+ [inside] + methymenaquinol 7 [outside] (rxn13700; gapfilling)
Formate [inside] + 2 H+ [outside] + Menaquinone 7 [outside] <=> CO2 [inside] + H+ [inside] + mql7 [outside] (rxn13701; gapfilling)
2 Fe+3 [inside] + mql7 [outside] <=> 2 H+ [inside] + 2 Fe+2 [inside] + Menaquinone 7 [outside] (rxn13702; gapfilling)
2 Fe+3 [inside] + methymenaquinol 7 [outside] <=> 2 H+ [inside] + 2 Fe+2 [inside] + methylmenaquinone 7 [outside] (rxn13703; gapfilling)
Fumarate [inside] + mql7 [outside] <=> Succinate [inside] + Menaquinone 7 [outside] (rxn13706; gapfilling)
Fumarate [inside] + methymenaquinol 7 [outside] <=> Succinate [inside] + methylmenaquinone 7 [outside] (rxn13707; gapfilling)
Formamide [inside] <=> Formamide [outside] (rxn13708; gapfilling)
H+ [outside] + Glycerate [outside] <=> H+ [inside] + Glycerate [inside] (rxn13711; gapfilling)
Menaquinone 7 [inside] + H2 [outside] <=> mql7 [inside] (rxn13715; gapfilling)
H2 [inside] + methylmenaquinone 7 [outside] <=> methymenaquinol 7 [outside] (rxn13716; gapfilling)
H+ [outside] + Mg [inside] <=> H+ [inside] + Mg [outside] (rxn13722; gapfilling)
2 H+ [inside] + mql7 [outside] + Manganese(IV) oxide [inside] <=> 2 H2O [inside] + Mn2+ [inside] + Menaquinone 7 [outside] (rxn13723; gapfilling)
2 H+ [inside] + methymenaquinol 7 [outside] + Manganese(IV) oxide [inside] <=> 2 H2O [inside] + Mn2+ [inside] + methylmenaquinone 7 [outside] (rxn13724; gapfilling)
NADH [inside] + 5 H+ [inside] + Ubiquinone-8 [inside] <=> NAD [inside] + 4 H+ [outside] + Ubiquinol-8 [inside] (rxn13726; gapfilling)
NADH [inside] + 5 H+ [inside] + Menaquinone 7 [inside] <=> NAD [inside] + 4 H+ [outside] + mql7 [inside] (rxn13727; gapfilling)
NADH [inside] + 5 H+ [inside] + methylmenaquinone 7 [inside] <=> NAD [inside] + 4 H+ [outside] + methymenaquinol 7 [inside] (rxn13729; gapfilling)
H+ [outside] + Ni2+ [inside] <=> H+ [inside] + Ni2+ [outside] (rxn13730; gapfilling)
H+ [inside] + Nitrate [inside] + mql7 [outside] <=> H2O [inside] + Nitrite [inside] + Menaquinone 7 [outside] (rxn13732; gapfilling)
H+ [inside] + Nitrate [inside] + methymenaquinol 7 [outside] <=> H2O [inside] + Nitrite [inside] + methylmenaquinone 7 [outside] (rxn13733; gapfilling)
H+ [inside] + Nitrite [inside] + 3 methymenaquinol 7 [outside] <=> 2 H2O [inside] + NH3 [inside] + 3 methylmenaquinone 7 [outside] (rxn13734; gapfilling)
H+ [inside] + Nitrite [inside] + 3 mql7 [outside] <=> 2 H2O [inside] + NH3 [inside] + 3 Menaquinone 7 [outside] (rxn13735; gapfilling)
Sulfite [inside] + 3 methymenaquinol 7 [outside] <=> 3 H2O [inside] + H2S [inside] + 3 methylmenaquinone 7 [outside] (rxn13746; gapfilling)
H+ [outside] + L-Threonine [inside] <=> H+ [inside] + L-Threonine [outside] (rxn13747; gapfilling)
H+ [inside] + (CH3)3NO [inside] + Ubiquinol-8 [outside] <=> H2O [inside] + (CH3)3N [inside] + Ubiquinone-8 [outside] (rxn13748; gapfilling)
Tetrathionate [inside] + methymenaquinol 7 [outside] <=> 2 H2S2O3 [inside] + methylmenaquinone 7 [outside] (rxn13752; gapfilling)
NADH [inside] + H+ [inside] + 2 Na+ [inside] + Ubiquinone-8 [inside] <=> NAD [inside] + 2 Na+ [outside] + Ubiquinol-8 [inside] (rxn13753; gapfilling)
L-Ascorbate [outside] + Phosphoenolpyruvate [inside] <=> Pyruvate [inside] + L-Ascorbate 6-phosphate [inside] (rxn13758; gapfilling)
H+ [outside] + Arsenate [outside] <=> H+ [inside] + Arsenate [inside] (rxn13759; gapfilling)
Isoprene [outside] <=> Isoprene [inside] (rxn13765; gapfilling)
S-Ribosylhomocysteine [inside] <=> S-Ribosylhomocysteine [outside] (rxn13778; gapfilling)
3-4-dihydroxy-2-butanone4-phosphate [inside] <=> 3-4-dihydroxy-2-butanone4-phosphate [outside] (rxn13779; gapfilling)
2 H+ [outside] + Dephospho-CoA [outside] <=> 2 H+ [inside] + Dephospho-CoA [inside] (rxn13781; gapfilling)
NADP [inside] + GLCN [outside] <=> NADPH [inside] + H+ [inside] + 2-Dehydro-D-gluconate [outside] (rxn13790; gapfilling)
2-Dehydro-D-gluconate [outside] <=> 2-Dehydro-D-gluconate [inside] (rxn13791; gapfilling)
H2O [inside] + ATP [inside] + GABA [outside] <=> ADP [inside] + Phosphate [inside] + H+ [inside] + GABA [inside] (rxn13794; gapfilling)
5-Methylthioadenosine [inside] <=> 5-Methylthioadenosine [outside] (rxn13799; gapfilling)
H2O [inside] + ATP [inside] + Aerobactin [outside] <=> ADP [inside] + Phosphate [inside] + H+ [inside] + Aerobactin [inside] (rxn13800; gapfilling)
L-Arginine [outside] + Agmatine [inside] <=> L-Arginine [inside] + Agmatine [outside] (rxn13809; gapfilling)
L-Ascorbate [outside] + H+ [outside] <=> L-Ascorbate [inside] + H+ [inside] (rxn13811; gapfilling)
H+ [outside] + Cd2+ [inside] <=> H+ [inside] + Cd2+ [outside] (rxn13814; gapfilling)
5'-Deoxyadenosine [inside] <=> 5'-Deoxyadenosine [outside] (rxn13822; gapfilling)
H2O [inside] + ATP [inside] + Fe [outside] <=> ADP [inside] + Phosphate [inside] + Fe [inside] + H+ [inside] (rxn13831; gapfilling)
H2O [inside] + ATP [inside] + N-Formyl-L-methionine [outside] <=> ADP [inside] + Phosphate [inside] + H+ [inside] + N-Formyl-L-methionine [inside] (rxn13832; gapfilling)
NADP [inside] + D-Glucose [outside] <=> NADPH [inside] + H+ [inside] + Gluconolactone [outside] (rxn13834; gapfilling)
H2O [inside] + Gluconolactone [outside] <=> H+ [inside] + GLCN [outside] (rxn13836; gapfilling)
H+ [outside] + Glutarate [outside] <=> H+ [inside] + Glutarate [inside] (rxn13837; gapfilling)
H2O [inside] + ATP [inside] + H+ [inside] + K+ [outside] <=> ADP [inside] + Phosphate [inside] + 2 H+ [outside] + K+ [inside] (rxn13842; gapfilling)
H2O [inside] + ATP [inside] + D-Mannose [outside] <=> ADP [inside] + Phosphate [inside] + H+ [inside] + D-Mannose [inside] (rxn13849; gapfilling)
H2O [inside] + ATP [inside] + D-Mannitol [outside] <=> ADP [inside] + Phosphate [inside] + H+ [inside] + D-Mannitol [inside] (rxn13853; gapfilling)
H+ [outside] + cis,cis-Muconate [outside] <=> H+ [inside] + cis,cis-Muconate [inside] (rxn13854; gapfilling)
H+ [outside] + 2-oxohexanedioic acid [outside] <=> H+ [inside] + 2-oxohexanedioic acid [inside] (rxn13865; gapfilling)
H2O [inside] + ATP [inside] + Pseudomonas aeruginosa A-band lipopolysaccharide [inside] <=> ADP [inside] + Phosphate [inside] + H+ [inside] + Pseudomonas aeruginosa A-band lipopolysaccharide [outside] (rxn13875; gapfilling)
H2O [inside] + ATP [inside] + Peptide [outside] <=> ADP [inside] + Phosphate [inside] + H+ [inside] + Peptide [inside] (rxn13886; gapfilling)
H2O [inside] + ATP [inside] + Phosphonate [outside] <=> ADP [inside] + Phosphate [inside] + H+ [inside] + Phosphonate [inside] (rxn13892; gapfilling)
H2O [inside] + ATP [inside] + Zn2+ [inside] <=> ADP [inside] + Phosphate [inside] + Zn2+ [outside] + H+ [inside] (rxn13918; gapfilling)
Zn2+ [inside] + H+ [outside] <=> Zn2+ [outside] + H+ [inside] (rxn13919; gapfilling)
Acetylated Alginate [inside] <=> Acetylated Alginate [outside] (rxn13920; gapfilling)
2-heptyl-3-hydroxy-4-quinolone [inside] <=> 2-heptyl-3-hydroxy-4-quinolone [outside] (rxn13924; gapfilling)
Ubiquinol-8 [inside] + Cytochrome-C-ox [inside] => 2 H+ [outside] + Ubiquinone-8 [inside] + Cytochrome-C-red [inside] (rxn14412; conditional)
  requires: (Ubiquinol-cytochrome-c reductase complex core protein 2, mitochondrial precursor (EC 1.10.2.2) AND Ubiquinol-cytochrome C reductase complex 6.4 kDa protein (EC 1.10.2.2) AND Ubiquinol-cytochrome C reductase complex 8.5 kDa protein (EC 1.10.2.2) AND Ubiquinol-cytochrome C reductase complex 7.2 kDa protein (EC 1.10.2.2) AND Ubiquinol-cytochrome C reductase complex 6.3 kDa protein (EC 1.10.2.2) AND Ubiquinol-cytochrome C reductase complex 14 kDa protein (EC 1.10.2.2) AND Ubiquinol-cytochrome C reductase iron-sulfur subunit (EC 1.10.2.2) AND Ubiquinol--cytochrome c reductase, cytochrome B subunit (EC 1.10.2.2) AND Ubiquinol-cytochrome C reductase complex core protein I, mitochondrial precursor (EC 1.10.2.2) AND Ubiquinol-cytochrome C reductase complex 11 kDa protein, mitochondrial precursor (EC 1.10.2.2)) OR (Menaquinone-cytochrome c reductase, cytochrome B subunit AND Menaquinone-cytochrome C reductase iron-sulfur subunit AND Menaquinone-cytochrome C oxidoreductase, cytochrome C subunit) OR Ubiquinol--cytochrome c reductase, cytochrome B subunit (EC 1.10.2.2) OR Ubiquinol-cytochrome C reductase iron-sulfur subunit (EC 1.10.2.2) OR Ubiquinol-cytochrome C reductase complex 14 kDa protein (EC 1.10.2.2) OR Ubiquinol-cytochrome C reductase complex 7.2 kDa protein (EC 1.10.2.2) OR Ubiquinol-cytochrome C reductase complex core protein I, mitochondrial precursor (EC 1.10.2.2) OR Ubiquinol-cytochrome C reductase complex 11 kDa protein, mitochondrial precursor (EC 1.10.2.2) OR Ubiquinol-cytochrome C reductase complex 8.5 kDa protein (EC 1.10.2.2) OR Ubiquinol-cytochrome C reductase complex 6.3 kDa protein (EC 1.10.2.2) OR Ubiquinol-cytochrome C reductase complex 6.4 kDa protein (EC 1.10.2.2)
Menaquinol 8 [inside] + Cytochrome-C-ox [inside] => 2 H+ [outside] + Menaquinone 8 [inside] + Cytochrome-C-red [inside] (rxn14414; conditional)
  requires: (Ubiquinol-cytochrome-c reductase complex core protein 2, mitochondrial precursor (EC 1.10.2.2) AND Ubiquinol-cytochrome C reductase complex 6.4 kDa protein (EC 1.10.2.2) AND Ubiquinol-cytochrome C reductase complex 8.5 kDa protein (EC 1.10.2.2) AND Ubiquinol-cytochrome C reductase complex 7.2 kDa protein (EC 1.10.2.2) AND Ubiquinol-cytochrome C reductase complex 6.3 kDa protein (EC 1.10.2.2) AND Ubiquinol-cytochrome C reductase complex 14 kDa protein (EC 1.10.2.2) AND Ubiquinol-cytochrome C reductase iron-sulfur subunit (EC 1.10.2.2) AND Ubiquinol--cytochrome c reductase, cytochrome B subunit (EC 1.10.2.2) AND Ubiquinol-cytochrome C reductase complex core protein I, mitochondrial precursor (EC 1.10.2.2) AND Ubiquinol-cytochrome C reductase complex 11 kDa protein, mitochondrial precursor (EC 1.10.2.2)) OR (Menaquinone-cytochrome c reductase, cytochrome B subunit AND Menaquinone-cytochrome C reductase iron-sulfur subunit AND Menaquinone-cytochrome C oxidoreductase, cytochrome C subunit) OR Ubiquinol--cytochrome c reductase, cytochrome B subunit (EC 1.10.2.2) OR Ubiquinol-cytochrome C reductase iron-sulfur subunit (EC 1.10.2.2) OR Ubiquinol-cytochrome C reductase complex 14 kDa protein (EC 1.10.2.2) OR Ubiquinol-cytochrome C reductase complex 7.2 kDa protein (EC 1.10.2.2) OR Ubiquinol-cytochrome C reductase complex core protein I, mitochondrial precursor (EC 1.10.2.2) OR Ubiquinol-cytochrome C reductase complex 11 kDa protein, mitochondrial precursor (EC 1.10.2.2) OR Ubiquinol-cytochrome C reductase complex 8.5 kDa protein (EC 1.10.2.2) OR Ubiquinol-cytochrome C reductase complex 6.3 kDa protein (EC 1.10.2.2) OR Ubiquinol-cytochrome C reductase complex 6.4 kDa protein (EC 1.10.2.2)
0.5 O2 [inside] + 6 H+ [inside] + Cytochrome-C-red [inside] => H2O [inside] + 4 H+ [outside] + Cytochrome-C-ox [inside] (rxn14416; conditional)
  requires: (Ubiquinol-cytochrome-c reductase complex core protein 2, mitochondrial precursor (EC 1.10.2.2) AND Ubiquinol-cytochrome C reductase complex 6.4 kDa protein (EC 1.10.2.2) AND Ubiquinol-cytochrome C reductase complex 8.5 kDa protein (EC 1.10.2.2) AND Ubiquinol-cytochrome C reductase complex 7.2 kDa protein (EC 1.10.2.2) AND Ubiquinol-cytochrome C reductase complex 6.3 kDa protein (EC 1.10.2.2) AND Ubiquinol-cytochrome C reductase complex 14 kDa protein (EC 1.10.2.2) AND Ubiquinol-cytochrome C reductase iron-sulfur subunit (EC 1.10.2.2) AND Ubiquinol--cytochrome c reductase, cytochrome B subunit (EC 1.10.2.2) AND Ubiquinol-cytochrome C reductase complex core protein I, mitochondrial precursor (EC 1.10.2.2) AND Ubiquinol-cytochrome C reductase complex 11 kDa protein, mitochondrial precursor (EC 1.10.2.2)) OR Cytochrome c oxidase subunit CcoP (EC 1.9.3.1) OR Cytochrome c oxidase subunit CcoO (EC 1.9.3.1) OR Cytochrome c oxidase subunit CcoN (EC 1.9.3.1) OR Cytochrome c oxidase subunit CcoQ (EC 1.9.3.1) OR (Menaquinone-cytochrome c reductase, cytochrome B subunit AND Menaquinone-cytochrome C reductase iron-sulfur subunit AND Menaquinone-cytochrome C oxidoreductase, cytochrome C subunit) OR (Cytochrome c oxidase polypeptide I (EC 1.9.3.1) AND Cytochrome c oxidase, subunit IV (EC 1.9.3.1) AND Cytochrome c oxidase polypeptide II (EC 1.9.3.1) AND Cytochrome c oxidase polypeptide III (EC 1.9.3.1)) OR Cytochrome c oxidase polypeptide I (EC 1.9.3.1) OR Cytochrome c oxidase polypeptide III (EC 1.9.3.1) OR Cytochrome c oxidase, subunit IV (EC 1.9.3.1) OR Ubiquinol--cytochrome c reductase, cytochrome B subunit (EC 1.10.2.2) OR Ubiquinol-cytochrome C reductase iron-sulfur subunit (EC 1.10.2.2) OR Cytochrome c oxidase polypeptide II (EC 1.9.3.1) OR Alternative cytochrome c oxidase polypeptide CoxN (EC 1.9.3.1) OR Alternative cytochrome c oxidase polypeptide CoxM (EC 1.9.3.1) OR Alternative cytochrome c oxidase polypeptide CoxO (EC 1.9.3.1) OR Alternative cytochrome c oxidase polypeptide CoxP (EC 1.9.3.1) OR cb-type cytochrome c oxidase subunit IV [EC:1.9.3.1] OR Cytochrome c oxidase polypeptide Va, mitochondrial precursor (EC 1.9.3.1) OR Cytochrome c oxidase polypeptide Vb, mitochondrial precursor (EC 1.9.3.1) OR Cytochrome c oxidase polypeptide VIIc, mitochondrial precursor (EC 1.9.3.1) OR Cytochrome c oxidase polypeptide VIa-liver, mitochondrial precursor (EC 1.9.3.1) OR Cytochrome c oxidase subunit 2a (EC 1.9.3.1) OR Cytochrome c oxidase polypeptide IIA (EC 1.9.3.1) OR Cytochrome c oxidase polypeptide IV(EC 1.9.3.1) OR Ubiquinol-cytochrome C reductase complex 14 kDa protein (EC 1.10.2.2) OR Ubiquinol-cytochrome C reductase complex 7.2 kDa protein (EC 1.10.2.2) OR Ubiquinol-cytochrome C reductase complex core protein I, mitochondrial precursor (EC 1.10.2.2) OR Ubiquinol-cytochrome C reductase complex 11 kDa protein, mitochondrial precursor (EC 1.10.2.2) OR Ubiquinol-cytochrome C reductase complex 8.5 kDa protein (EC 1.10.2.2) OR Ubiquinol-cytochrome C reductase complex 6.3 kDa protein (EC 1.10.2.2) OR Ubiquinol-cytochrome C reductase complex 6.4 kDa protein (EC 1.10.2.2)
Ubiquinol-8 [inside] + Cytochrome-bd-ox [inside] => 2 H+ [outside] + Ubiquinone-8 [inside] + Cytochrome-bd-red [inside] (rxn14418; conditional)
  requires: (Ni,Fe-hydrogenase I cytochrome b subunit AND Ni,Fe-hydrogenase III medium subunit AND Formate hydrogenlyase subunit 3 AND Formate hydrogenlyase subunit 2 AND Formate hydrogenlyase subunit 7 AND Cytochrome d ubiquinol oxidase subunit I (EC 1.10.3.-) AND Formate hydrogenlyase subunit 6 AND Formate hydrogenlyase subunit 4 AND Formate hydrogenlyase complex 3 iron-sulfur protein AND Formate hydrogenlyase subunit 5) OR Cytochrome d ubiquinol oxidase subunit I (EC 1.10.3.-) OR (Cytochrome d ubiquinol oxidase subunit II (EC 1.10.3.-) AND Cytochrome d ubiquinol oxidase subunit I (EC 1.10.3.-)) OR Cytochrome d ubiquinol oxidase subunit II (EC 1.10.3.-)
0.5 O2 [inside] + 4 H+ [inside] + Cytochrome-bd-red [inside] => H2O [inside] + 2 H+ [outside] + Cytochrome-bd-ox [inside] (rxn14419; conditional)
  requires: (Ni,Fe-hydrogenase I cytochrome b subunit AND Ni,Fe-hydrogenase III medium subunit AND Formate hydrogenlyase subunit 3 AND Formate hydrogenlyase subunit 2 AND Formate hydrogenlyase subunit 7 AND Cytochrome d ubiquinol oxidase subunit I (EC 1.10.3.-) AND Formate hydrogenlyase subunit 6 AND Formate hydrogenlyase subunit 4 AND Formate hydrogenlyase complex 3 iron-sulfur protein AND Formate hydrogenlyase subunit 5) OR Cytochrome d ubiquinol oxidase subunit I (EC 1.10.3.-) OR (Cytochrome d ubiquinol oxidase subunit II (EC 1.10.3.-) AND Cytochrome d ubiquinol oxidase subunit I (EC 1.10.3.-)) OR Cytochrome d ubiquinol oxidase subunit II (EC 1.10.3.-)
Menaquinol 8 [inside] + Cytochrome-bd-ox [inside] => 2 H+ [outside] + Menaquinone 8 [inside] + Cytochrome-bd-red [inside] (rxn14420; conditional)
  requires: (Ni,Fe-hydrogenase I cytochrome b subunit AND Ni,Fe-hydrogenase III medium subunit AND Formate hydrogenlyase subunit 3 AND Formate hydrogenlyase subunit 2 AND Formate hydrogenlyase subunit 7 AND Cytochrome d ubiquinol oxidase subunit I (EC 1.10.3.-) AND Formate hydrogenlyase subunit 6 AND Formate hydrogenlyase subunit 4 AND Formate hydrogenlyase complex 3 iron-sulfur protein AND Formate hydrogenlyase subunit 5) OR (Cytochrome d ubiquinol oxidase subunit II (EC 1.10.3.-) AND Cytochrome d ubiquinol oxidase subunit I (EC 1.10.3.-)) OR (Putative cytochrome d ubiquinol oxidase subunit III (EC 1.10.3.-) (Cytochrome bd-I oxidase subunit III) AND cytochrome bd-I oxidase subunit I AND cytochrome bd-I oxidase subunit II AND Cytochrome bd-type quinol oxidase, subunit 1 AND Cytochrome bd-I oxidase subunit III)
Ubiquinol-8 [inside] + Cytochrome-bo-ox [inside] => 2 H+ [outside] + Ubiquinone-8 [inside] + Cytochrome-bo-red [inside] (rxn14421; conditional)
  requires: Cytochrome O ubiquinol oxidase subunit IV (EC 1.10.3.-) OR Cytochrome O ubiquinol oxidase subunit III (EC 1.10.3.-) OR Cytochrome O ubiquinol oxidase subunit I (EC 1.10.3.-) OR Cytochrome O ubiquinol oxidase subunit II (EC 1.10.3.-)
0.5 O2 [inside] + 4 H+ [inside] + Cytochrome-bo-red [inside] => H2O [inside] + 2 H+ [outside] + Cytochrome-bo-ox [inside] (rxn14422; conditional)
  requires: Cytochrome O ubiquinol oxidase subunit IV (EC 1.10.3.-) OR Cytochrome O ubiquinol oxidase subunit III (EC 1.10.3.-) OR Cytochrome O ubiquinol oxidase subunit I (EC 1.10.3.-) OR Cytochrome O ubiquinol oxidase subunit II (EC 1.10.3.-)
Menaquinol 8 [inside] + Cytochrome-aa-ox [inside] => 2 H+ [outside] + Menaquinone 8 [inside] + Cytochrome-aa-red [inside] (rxn14423; conditional)
  requires: AA3-600 quinol oxidase subunit I AND AA3-600 quinol oxidase subunit IIII AND AA3-600 quinol oxidase subunit II AND AA3-600 quinol oxidase subunit IV
0.5 O2 [inside] + 4 H+ [inside] + Cytochrome-aa-red [inside] => H2O [inside] + 2 H+ [outside] + Cytochrome-aa-ox [inside] (rxn14424; conditional)
  requires: AA3-600 quinol oxidase subunit I AND AA3-600 quinol oxidase subunit IIII AND AA3-600 quinol oxidase subunit II AND AA3-600 quinol oxidase subunit IV
Ubiquinol-8 [inside] + Cytochrome-cbb-ox [inside] => 2 H+ [outside] + Ubiquinone-8 [inside] + Cytochrome-cbb-red [inside] (rxn14425; conditional)
  requires: Type cbb3 cytochrome oxidase biogenesis protein CcoG, involved in Cu oxidation AND Type cbb3 cytochrome oxidase biogenesis protein CcoS, involved in heme b insertion AND Type cbb3 cytochrome oxidase biogenesis protein CcoI AND Type cbb3 cytochrome oxidase biogenesis protein CcoH
0.5 O2 [inside] + 4 H+ [inside] + Cytochrome-cbb-red [inside] => H2O [inside] + 2 H+ [outside] + Cytochrome-cbb-ox [inside] (rxn14426; conditional)
  requires: Type cbb3 cytochrome oxidase biogenesis protein CcoG, involved in Cu oxidation AND Type cbb3 cytochrome oxidase biogenesis protein CcoS, involved in heme b insertion AND Type cbb3 cytochrome oxidase biogenesis protein CcoI AND Type cbb3 cytochrome oxidase biogenesis protein CcoH
3 H+ [outside] + Nitrate [inside] + Cytochrome-C-red [inside] => H2O [inside] + Nitrite [inside] + Cytochrome-C-ox [inside] (rxn14427; conditional)
  requires: (Respiratory nitrate reductase delta chain (EC 1.7.99.4) AND Respiratory nitrate reductase beta chain (EC 1.7.99.4) AND Respiratory nitrate reductase gamma chain (EC 1.7.99.4) AND Respiratory nitrate reductase alpha chain (EC 1.7.99.4)) OR Respiratory nitrate reductase alpha chain (EC 1.7.99.4) OR Respiratory nitrate reductase beta chain (EC 1.7.99.4) OR Respiratory nitrate reductase delta chain (EC 1.7.99.4) OR Respiratory nitrate reductase gamma chain (EC 1.7.99.4) OR (Nitrate reductase cytochrome c550-type subunit AND Polyferredoxin NapH (periplasmic nitrate reductase) AND Ferredoxin-type protein NapG (periplasmic nitrate reductase) AND Cytochrome c-type protein NapC) OR Periplasmic nitrate reductase precursor (EC 1.7.99.4) OR (Assimilatory nitrate reductase large subunit (EC:1.7.99.4) AND Nitrite reductase [NAD(P)H] large subunit (EC 1.7.1.4) AND Nitrite reductase [NAD(P)H] small subunit (EC 1.7.1.4)) OR Assimilatory nitrate reductase large subunit (EC:1.7.99.4) OR Respiratory nitrate reductase subunit, conjectural (EC 1.7.99.4)